Enzyme: pyrimidine oxygenase
EC 1.14.99.46
Class: Oxidoreductases > Acting on paired donors, with incorporation or reduction of molecular oxygen > Miscellaneous
Systematic name: uracil,FMNH2:oxygen oxidoreductase (uracil hydroxylating, ring-opening)
Also called: rutA (gene name)

## Reaction
(1) uracil + FMNH2 + O2 + NADH = (Z)-3-ureidoacrylate + H2O + FMN + NAD+ + H+ (overall reaction)
(1a) FMNH2 + O2 = FMN-N5-peroxide
(1b) uracil + FMN-N5-peroxide = (Z)-3-ureidoacrylate + FMN-N5-oxide
(1c) FMN-N5-oxide + NADH = FMN + H2O + NAD+ + H+ (spontaneous)
(2) thymine + FMNH2 + O2 + NADH = (Z)-2-methylureidoacrylate + H2O + FMN + NAD+ + H+ (overall reaction)
(2a) FMNH2 + O2 = FMN-N5-peroxide
(2b) thymine + FMN-N5-peroxide = (Z)-2-methylureidoacrylate + FMN-N5-oxide
(2c) FMN-N5-oxide + NADH = FMN + H2O + NAD+ + H+ (spontaneous)

## Reactions in KEGG
Reduced FMN + Oxygen <=> FMN-N5-peroxide (R12756)
FMN-N5-oxide + NADH <=> FMN + H2O + NAD+ + H+ (R12539)
Uracil + Reduced FMN + Oxygen <=> (Z)-3-Ureidoacrylate peracid + FMN (R09936)
Thymine + Reduced FMN + Oxygen <=> (Z)-2-Methylureidoacrylate peracid + FMN (R09937)
Uracil + Reduced FMN + Oxygen + NADH <=> Ureidoacrylate + H2O + FMN + NAD+ + H+ (R12544)
Uracil + FMN-N5-peroxide <=> Ureidoacrylate + FMN-N5-oxide (R12545)
Thymine + Reduced FMN + Oxygen + NADH <=> Methylureidoacrylate + H2O + FMN + NAD+ + H+ (R12546)
Thymine + FMN-N5-peroxide <=> Methylureidoacrylate + FMN-N5-oxide (R12547)

## Substrates
uracil; FMNH2; O2; NADH; FMN-N5-peroxide; FMN-N5-oxide; thymine

## Products
(Z)-3-ureidoacrylate; H2O; FMN; NAD+; H+; FMN-N5-peroxide; FMN-N5-oxide; (Z)-2-methylureidoacrylate

## Pathways
Pyrimidine metabolism (map00240)
Metabolic pathways (map01100)

## Comment
The enzyme participates in the Rut pyrimidine catabolic pathway. The flavin-N5-oxide that is formed by the enzyme reacts spontaneously with NADH to give oxidized flavin, releasing a water molecule.

## Orthologs
pyrimidine oxygenase (rutA, K09018): E. coli rutA

## History
EC 1.14.99.46 created 2012, modified 2019

## References
Mukherjee T et al. Catalysis of a flavoenzyme-mediated amide hydrolysis. J Am Chem Soc 132:5550-1 (2010) PMID:20369853
Kim KS et al. The Rut pathway for pyrimidine degradation: novel chemistry and toxicity problems. J Bacteriol 192:4089-102 (2010) PMID:20400551
Adak S and Begley TP. RutA-Catalyzed Oxidative Cleavage of the Uracil Amide Involves Formation of a Flavin-N5-oxide. Biochemistry 56:3708-3709 (2017) PMID:28661684
Adak S and Begley TP. Flavin-N5-oxide: A new, catalytic motif in flavoenzymology. Arch Biochem Biophys 632:4-10 (2017) PMID:28784589
Matthews A et al. Aminoperoxide adducts expand the catalytic repertoire of flavin monooxygenases. Nat Chem Biol 16:556-563 (2020) PMID:32066967
